# isophthalyl-CoA decarboxylase
EC 4.1.1.118
Class: Lyases > Carbon-carbon lyases > Carboxy-lyases
Systematic name: isophthalyl-CoA carboxy-lyase
Also called: IPCD

Reaction:
isophthalyl-CoA = benzoyl-CoA + CO2

Reactions in KEGG:
Isophthalyl-CoA <=> Benzoyl-CoA + CO2 (R12486)

Substrates:
isophthalyl-CoA

Products:
benzoyl-CoA; CO2

Comment:
The enzyme, characterized from the bacterium Syntrophorhabdus aromaticivorans, participates in an anaerobic isophthalate degradation pathway. The enzyme requires a prenylated flavin mononucleotide cofactor.

History:
EC 4.1.1.118 created 2019

References:
Junghare M et al. Anaerobic degradation of xenobiotic isophthalate by the fermenting bacterium Syntrophorhabdus aromaticivorans. ISME J 13:1252-1268 (2019) PMID:30647456
